Regulator: THI2
Species: Saccharomyces cerevisiae S288C
Database: Saccharomyces Genome Database
Regulator gene: YBR240C, Thi2p

Targets (32):
- HHF1 (YBR009C), histone H4: microarray RNA expression level
- PHO3 (YBR092C), acid phosphatase PHO3: chromatin immunoprecipitation-chip
- THI3 (YDL080C), branched-chain-2-oxoacid decarboxylase THI3: chromatin immunoprecipitation-chip
- RPP1A (YDL081C), ribosomal protein P1 RPP1A: microarray RNA expression level
- THI74 (YDR438W), Thi74p: chromatin immunoprecipitation-chip
- SBH2 (YER019C-A), Arf family guanine nucleotide exchange factor SBH2: microarray RNA expression level
- CSS1 (YIL169C), Css1p: microarray RNA expression level
- SAG1 (YJR004C), Sag1p: microarray RNA expression level
- APL1 (YJR005W), Apl1p: microarray RNA expression level
- MCM22 (YJR135C), Mcm22p: microarray RNA expression level
- TIM8 (YJR135W-A), protein transporter TIM8: microarray RNA expression level
- RPL14A (YKL006W), 60S ribosomal protein eL14 RPL14A: microarray RNA expression level
- STE3 (YKL178C), Ste3p: microarray RNA expression level
- THI73 (YLR004C), Thi73p: chromatin immunoprecipitation-chip
- SSL1 (YLR005W), TFIIH/NER complex subunit SSL1: chromatin immunoprecipitation-chip
- TRX1 (YLR043C), thioredoxin TRX1: microarray RNA expression level
- FRE1 (YLR214W), ferric/cupric-chelate reductase: microarray RNA expression level
- RPS25B (YLR333C), 40S ribosomal protein eS25 RPS25B: microarray RNA expression level
- RPS29A (YLR388W), 40S ribosomal protein uS14 RPS29A: microarray RNA expression level
- BSC3 (YLR465C), Dubious open reading frame; unlikely to encode a functional protein, based on available experimental and comparative sequence data; not conserved in closely related Saccharomyces species; 100% of YLR465C overlaps the uncharacterized ORF YLR464W and 86% of YLR465C overlaps the verified gene YRF1-4: microarray RNA expression level
- ATP18 (YML081C-A), F1F0 ATP synthase subunit i: microarray RNA expression level
- PML39 (YML107C), Pml39p: microarray RNA expression level
- TOM7 (YNL070W), Tom7p: microarray RNA expression level
- YNL150W: microarray RNA expression level
- THI20 (YOL055C), trifunctional hydroxymethylpyrimidine kinase/phosphomethylpyrimidine kinase/thiaminase: chromatin immunoprecipitation-chip
- AVO1 (YOL078W), Avo1p: microarray RNA expression level
- ORT1 (YOR130C), Ort1p: microarray RNA expression level
- MTR10 (YOR160W), mRNA transport regulator MTR10: microarray RNA expression level
- RPS12 (YOR369C), 40S ribosomal protein eS12 RPS12: microarray RNA expression level
- FIT2 (YOR382W), Fit2p: microarray RNA expression level
- LEA1 (YPL213W), U2 snRNP complex subunit LEA1: chromatin immunoprecipitation-chip
- THI6 (YPL214C), bifunctional hydroxyethylthiazole kinase/thiamine-phosphate diphosphorylase: chromatin immunoprecipitation-chip
